HOXA6 (Homo sapiens): relations recorded in Comparative Toxicogenomics Database

HOXA6 is affected by N(alpha)-methyl-L-tryptophan [PMID 31054353]; all-trans-retinoic acid [PMID 17185360, 20865013]; amosite asbestos [PMID 29626692]; atrazine [PMID 22378314]; benzo[a]pyrene [PMID 27901495]; bisphenol A [PMID 25047013, 25181051, 31601247]; crocidolite asbestos [PMID 29626692]; iron dichloride [PMID 35984750]; sodium arsenite [PMID 29301061]; valproic acid [PMID 29154799].